Organism: Escherichia coli K-12 MG1655
Source: EcoCyc 27.1

Steps:
1. citrate + a [citrate-lyase] (acetyl form) + H+ => a citryl-holo [citrate lyase acyl-carrier protein] + acetate (EC 2.8.3.10)
   enzyme: citrate-ACP transferase, encoded by citE (b0616) + citF (b0615) + citD (b0617); evidence: experimental. Note: The citrate-ACP transferase activity is a function of the α or large subunit. It catalyzes the first of the two reactions of citrate lyase. [PMID 6354265]
2. a citryl-holo [citrate lyase acyl-carrier protein] => oxaloacetate + a [citrate-lyase] (acetyl form) + H+ (EC 4.1.3.34)
   enzyme: citryl-ACP lyase, encoded by citE (b0616) + citF (b0615) + citD (b0617); cofactors: Mg2+; evidence: experimental. Note: The citryl-ACP lyase is a function of the β or medium subunit catalyzing the cleavage reaction. It is the second of the two-step citrate lyase reaction. [PMID 6354265]

Genes (3): citE, citF, citD

The pathway described above is: citrate degradation

Identifier: PWY-6038
Pathway class: Carboxylates Degradation
Linked pathways: a [citrate-lyase] (acetyl form) -> citrate lyase activation; citrate -> TCA cycle I (prokaryotic)
Evidence: experimental
References: PMID 6354265

Summary:
Citrate lyase is an anaerobic enzyme that catalyzes the cleavage of citrate to acetate and oxaloacetate [PMID 6354265] (see citrate degradation). Because the citrate molecule is very stable, it has to be activated by forming a thioester bond with the enzyme before cleavage can take place.

The enzyme is a complex of three subunits (in a 6:6:6 configuration), one of them a dedicated acyl carrier protein (acp). The acp protein is synthesized in an apo form, and is converted to its fully active form in two steps - first, a holo form is generated by the covalent binding of the prosthetic group 2'-(5''-phosphoribosyl)-3'-dephospho-CoA to a serine residue. Next, the holo form is acetylated, either by EC 6.2.1.22, [citrate (pro-3S)-lyase] ligase, which uses acetate as the donor, or by EC 2.3.1.49, deacetyl-[citrate-(pro-3S)-lyase] S-acetyltransferase, that uses S-acetyl phosphopantetheine as the acetyl donor (see citrate lyase activation).

The α subunit of the citrate lyase is EC 2.8.3.10, citrate CoA-transferase, an enzyme that catalyzes the exchange of the bound acetyl group with a citrate molecule, generating a citryl-[holo citrate lyase acyl-carrier protein] and releasing an acetate molecule. The β subunit, EC 4.1.3.34, citryl-CoA lyase, catalyzes the subsequent step, cleaving the bound citryl group, releasing oxaloacetate and regenerating an acetyl-[holo citrate lyase acyl-carrier protein]. Since the active form is regenrated, the enzyme can continuously catalyze the cleavage reaction.

Genes complementary to the bacterial citrate lyase β subunit have been identified in the mouse and human genomes [PMID 11741334]. The physiological role of these genes in eukaryotes is not known yet.

The sum of this pathway is described by EC 4.1.3.6, citrate (pro-3S)-lyase: citrate → acetate + oxaloacetate
